EC 1.3.1.56: cis-2,3-dihydrobiphenyl-2,3-diol dehydrogenase

Reaction catalysed:
- (2R,3S)-3-phenylcyclohexa-3,5-diene-1,2-diol + NAD(+) = biphenyl-2,3-diol + NADH + H(+)
Other names: 2,3-dihydro-2,3-dihydroxybiphenyl dehydrogenase; biphenyl-2,3-dihydro-2,3-diol dehydrogenase
Comments:
- Catalyzes the second step in the biphenyl degradation pathway in bacteria.
Class: Oxidoreductases (EC 1.-.-.-) > Acting on the CH-CH group of donors (EC 1.3.-.-) > With NAD(+) or NADP(+) as acceptor (EC 1.3.1.-)
Rhea reactions: (2R,3S)-3-phenylcyclohexa-3,5-diene-1,2-diol + NAD(+) = biphenyl-2,3-diol + NADH + H(+) (RHEA:17033)
Pathways recorded on its proteins:
- Xenobiotic degradation; biphenyl degradation; 2-hydroxy-2,4-pentadienoate and benzoate from biphenyl (6)

Swiss-Prot proteins (6 in 6 organisms):
- Comamonas testosteroni (Pseudomonas testosteroni): bphB (Q46381)
- Metapseudomonas furukawaii (Pseudomonas furukawaii): bphB (P08694)
- Paraburkholderia xenovorans (strain LB400): bphB (P47227)
- Pseudomonas putida (Arthrobacter siderocapsulatus): bphB (P72220)
- Pseudomonas sp. (strain KKS102): bphB (P50206)
- Rhodococcus globerulus: bphB (P47230)
